Ortholog: homeobox protein Nkx-6.1
KEGG ortholog K08030
Symbol: NKX6-1

Pathways:
  Maturity onset diabetes of the young (map04950)

Functional classification:
  KEGG Orthology (KO) > Brite Hierarchies > Protein families: genetic information processing > Transcription factors
  Transcription factors > Eukaryotic type > Helix-turn-helix > Homeo domain ANTP: NKL

Genes in model organisms:
  Homo sapiens (human): NKX6-1
  Mus musculus (house mouse): Nkx6-1
  Rattus norvegicus (rat): Nkx6-1
  Danio rerio (zebrafish): nkx6-1

References:
  Sander M et al. Homeobox gene Nkx6.1 lies downstream of Nkx2.2 in the major pathway of beta-cell formation in the pancreas. Development 127:5533-40 (2000)
